Deoxycholic Acid
Testudo graeca nabeulensis, Comparative Toxicogenomics Database, MeSH D003840

Deoxycholic Acid results in decreased activity of protein:
- PNLIP (PMID 18362845)

Interactions in context:
- Deoxycholic Acid inhibits the reaction [PNLIP protein results in increased hydrolysis of Olive Oil] (PMID 18362845)
